MNXR125730: thymine:acceptor oxidoreductase

Reaction: AH2 (MNXM1102421) + 5-methylbarbituric acid (MNXM1371503) = Thymine (MNXM1369303) + A (MNXM35) + H2O (WATER)
Not balanced or not checked.
Compounds:
- AH2 (MNXM1102421; seedM:cpd11610)
- 5-methylbarbituric acid (MNXM1371503; chebi:28492), C5H6N2O3, charge 0, SMILES CC1C(=O)NC(=O)NC1=O
- Thymine (MNXM1369303; seedM:cpd00151), C5H6N2O2, charge 0, SMILES CC1C=NC(=O)NC1=O
- A (MNXM35; chebi:13193), H4*, charge 0, SMILES [H][*]([H])([H])[H]
- H2O (WATER; mnx:WATER), H2O, charge 0, SMILES [H]O[H]
EC numbers: 1.17.99.4 (uracil/thymine dehydrogenase)

The same reaction in each source database:
- ModelSEED rxn05999 (thymine:acceptor oxidoreductase; R01413): H2O + Thymine + A = AH2 + 5-Methylbarbiturate
